RHEA:77299: caffeine dehydrogenase

Enzyme classification: EC 1.17.5.2, caffeine dehydrogenase
Equation: theobromine + a ubiquinone + H2O = 3,7-dimethylurate + a ubiquinol
Left side:
- theobromine: CHEBI:28946; formula C7H8N4O2, charge 0; SMILES Cn1cnc2c1c(=O)[nH]c(=O)n2C
- a ubiquinone: POLYMER:9565; formula C9H10O4(C5H8)n, charge (0)(0)n; polymer of CHEBI:16389
- H2O [water]: CHEBI:15377; formula H2O, charge 0; SMILES O
Right side:
- 3,7-dimethylurate [3,7-dimethyluric acid]: CHEBI:68531; formula C7H8N4O3, charge 0; SMILES Cn1c(=O)[nH]c(=O)c2c1[nH]c(=O)n2C
- a ubiquinol: POLYMER:9566; formula C9H12O4(C5H8)n, charge (0)(0)n; polymer of CHEBI:17976
Status: approved, chemically balanced.

Enzymes curated in Swiss-Prot (3 proteins, 1 organisms):
- Pseudomonas sp. (strain CBB1): cdhA, Caffeine dehydrogenase subunit alpha (D7REY3; physiological direction left-to-right; experimental; PMID:17981969); cdhB, Caffeine dehydrogenase subunit beta (D7REY4; physiological direction left-to-right; experimental; PMID:17981969); cdhC, Caffeine dehydrogenase subunit gamma (D7REY5; physiological direction left-to-right; experimental; PMID:17981969)

Literature: PMID:17981969
